MNXR169965: reaction in the MetaNetX namespace

Reaction: [eIF5A protein]-L-lysine (MNXM1089930) + [deoxyhypusine synthase]-N-(4-aminobutylidene)-L-lysine (MNXM1090646) = [deoxyhypusine synthase]-L-lysine (MNXM1090645) + [eIF5A protein]-N-(4-aminobutylidene)-L-lysine (MNXM1090647)
Not balanced or not checked.
Compounds:
- [eIF5A protein]-L-lysine (MNXM1089930; rheaG:10143)
- [deoxyhypusine synthase]-N-(4-aminobutylidene)-L-lysine (MNXM1090646; rheaG:13423)
- [deoxyhypusine synthase]-L-lysine (MNXM1090645; rheaG:13422)
- [eIF5A protein]-N-(4-aminobutylidene)-L-lysine (MNXM1090647; rheaG:13424)

The same reaction in each source database:
- Rhea 52992: [eIF5A protein]-L-lysine + [deoxyhypusine synthase]-N-(4-aminobutylidene)-L-lysine = [deoxyhypusine synthase]-L-lysine + [eIF5A protein]-N-(4-aminobutylidene)-L-lysine
